Pathway figure: Role of the IHH/PTHrP signaling pathway in regulating chondrocyte hypertrophy
Paper: Targeting Chondrocyte Hypertrophy as Strategies for the Treatment of Osteoarthritis. Da-Long Dong, et al. Bioengineering (Basel). 2025 Jan;12(1). PMC11760869, F1
Automatic matches of the figure's words to Homo sapiens gene names (unchecked): IHH, PTCH1, SMO, RUNX2, MMP13

Caption: Overview of the role of the IHH/PTHrP signaling pathway in regulating chondrocyte hypertrophy. “→” and “T” represent positive and negative actions, respectively. This figure was created with Figdraw (HOME for Researchers)
